Organism: Actinobacillus succinogenes 130Z
Source: RegPrecise 3
Regulator type: Transcription factor
Regulation mode: repressor (activator)
Size: 2 genes in 2 operons
Method: comparative genomics reconstruction; positions are relative to the first gene's start codon

Regulated operons:
- fabA. Site: AACTGGTTAGACCAATT at -125 (score 4.5). Genes: fabA (Asuc_1443): 3-hydroxydecanoyl-[acyl-carrier-protein] dehydratase (EC 4.2.1.60).
- fadL. Site: AACTGGTCGGATCAGCT at -108 (score 5.6). Genes: fadL (Asuc_1905): Long-chain fatty acid transport protein.

Regulon: FadR regulon
Biological process: Fatty acid degradation
Effector: Palmitoyl-CoA; Oleoyl-CoA
Regulator family: GntR/Others
Regulator locus tag: Asuc_1885
Regulog: FadR - Pasteurellales
